A human disease entry

## Genes
- EFNB1 (ephrin B1)

Name of this disease: Craniofrontonasal syndrome
KEGG disease H01992
Also called: Craniofrontonasal dysplasia
Category: Congenital malformation

Craniofrontonasal syndrome (CFNS) is an X-linked disorder caused by loss-of-function mutations of EFNB1. CFNS is characterized by body asymmetry, midline defects, skeletal abnormalities, and dermatological abnormalities. It is a very peculiar X-linked syndrome because females are affected whereas male carriers show no or only mild abnormalities.

## Parent group
- Syndromic craniosynostoses

## Classification
- Human diseases in ICD-11 classification > 20 Developmental anomalies > Multiple developmental anomalies or syndromes > LD24  Syndromes with skeletal anomalies as a major feature

## Cross-references
- ICD-11: LD24.GY
- MeSH: C536456
- OMIM: 304110

## References
- Twigg SR et al. Cellular interference in craniofrontonasal syndrome: males mosaic for mutations in the X-linked EFNB1 gene are more severely affected than true hemizygotes. Hum Mol Genet 22:1654-62 (2013) doi:10.1093/hmg/ddt015
- Wieacker P and Wieland I. Clinical and genetic aspects of craniofrontonasal syndrome: towards resolving a genetic paradox. Mol Genet Metab 86:110-6 (2005) doi:10.1016/j.ymgme.2005.07.017
